Ingenuity Pathway Analysis for the interaction between Jab1/COPS5 and PD-L1
Jab1/COPS5 as a Novel Biomarker for Diagnosis, Prognosis, Therapy Prediction and Therapeutic Tools for Human Cancer. Guohong Liu, et al. Front Pharmacol. 2018;9:135. PMC5835092, F4

Ingenuity Pathway Analysis for the interaction between Jab1/COPS5 and PD-L1. In this case we showed the predicted expression level of other genes in the regulation network in response to increased measured level of PD-L1 based on the IPA database. The miRNAs in the figure are predicted ones that can target both Jab1/COPS5 and PD-L1, but no demonstration was reported yet. The color of each gene represents the corresponding expression level. Light-red means activation and light-blue means inhibition, while red means increased measurement and green means decreased measurement.

Text mining of the figure suggests these Homo sapiens genes: MIR4329, MIR3609, CASP3, COPS5, PARP1, TNF, S100A8, TYK2, STAT1, RELA, JUN, STAT3, GSK3B, HIF1A
